Organism: Homo sapiens
Category: Drug Action

Compounds and other labels in the diagram
Barium; Sulfate

Pathway: Barium sulfate Drug Metabolism Action Pathway (PW146267)